CCND2 (cyclin D2)
Signalling relations curated in SPIKE. Organism: Homo sapiens.

Member of: CycD (family); Cyclin D2:Cdk6  (complex); Cyclin D2:Cdk4  (complex)
Upstream: mir-133 inhibits (-) CCND2 [Liu 2008, PMID 19015276]
Upstream: MIR302B inhibits (-) CCND2. Luciferase activity assay [Lee 2008, PMID 18930031]
Upstream: MAPK14 inhibits (-) CCND2 by phosphorylation [Kida 2007, PMID 17486076]
Upstream: FOXM1 regulates (effect not stated) CCND2 by transcription regulation [Zhao 2006, PMID 16955137]
Upstream: TLX1 regulates (effect not stated) CCND2 by transcription regulation [Chen 2006, PMID 16407851]
Upstream: MYC activates (+) CCND2 by transcription regulation [Luscher B 2001, PMID 11602341]
Upstream: GLI1 activates (+) CCND2 by transcription regulation [Shahi 2010, PMID 21059263]
Downstream: CCND2 activates (+) CDK6 by transcription regulation [Shu 2007, PMID 17517622]
Downstream: CCND2 activates (+) CDK4 by physical interaction [Shu 2007, PMID 17517622]
Interacts with: CDKN1A (IP) [PMID 16189514, 16765349]; CDKN1B (IP) [PMID 16189514]; CDK4 (IP) [PMID 10477583, 16189514]; CDK5 (IP) [PMID 16189514]; CDK6 (IP) [PMID 10477583, 16713569]; PCGF2 [PMID 16182291]